CDH24 (cadherin 24, type 2)
Signalling relations curated in SPIKE. Organism: Homo sapiens.

- Interacts with: PPP1R16A (IP) [PMID 16169070]